Organism: Mus musculus
Source: PhosphoSitePlus regulatory sites

Modified sites with a known effect (1):
- S37 phosphorylation: PALTRRRsKKESWHP | function: activity, induced; molecular association, regulation | protein binding: CACNA1F (induced) | note: Ca2+ v1.3 channel activity induced; Ca(2+) current kinetics | PMID 18003854; 23341017

Protein: Cabp4 (calcium binding protein 4)
Protein type: Calcium-binding
UniProt: Q8VHC5
